YNCN0006W (SGD:S000006569)
GO-CAM causal activity model. Organism: Saccharomyces cerevisiae S288C.

Annotated activities:
- YNCN0006W acts in translational elongation [curator inference: PMID 9023104]
- YNCN0006W has triplet codon-amino acid adaptor activity [match to sequence model: PMID 9023104]
Other statements:
- YNCN0006W (located in cytosol) [curator inference: PMID 9023104]